acetonitrile
Oncorhynchus mykiss, Comparative Toxicogenomics Database, MeSH C032159

Acetonitrile results in decreased activity of protein:
- CYP1A1 (PMID 26275123)
